EC 1.14.16.5: alkylglycerol monooxygenase (BRENDA) (part 1 of 2)
Reaction: 1-O-alkyl-sn-glycerol + tetrahydrobiopterin + O2 = 1-O-(1-hydroxyalkyl)-sn-glycerol + dihydrobiopterin + H2O
Class: Oxidoreductases > Acting on paired donors, with incorporation or reduction of molecular oxygen > With reduced pteridine as one donor, and incorporation of one atom of oxygen into the other donor
Synonyms: AGMO, alkylglycerol mono-oxygenase, alkylglycerol monooxygenase, EC 1.14.99.17, glyceryl ether hydroxylase, glyceryl ether monooxygenase, glyceryl ether oxidase, glyceryl ether oxygenase, glyceryl ether-cleaving enzyme, glyceryl etherase, glyceryl-ether cleaving enzyme, O-alkylglycerol monooxygenase, oxygenase, glyceryl ether mono-, PRUB680

Protein:
- Rattus norvegicus, Canis lupus familiaris, Cavia porcellus, Mesocricetus auratus, Mus musculus, Oryctolagus cuniculus, Homo sapiens, Caenorhabditis elegans, Danio rerio, no activity in Drosophila melanogaster, Pseudoalteromonas rubra [Soodsma 1972, Ishibashi 1983, Pfleger 1967, Snyder 1973, Ishibashi 1985, Rock 1976, Armarego 1996, Kosar-Hashemi 1994, Kurisu 1994, Taguchi 1998, Kosar-Hashemi 1993a, Taguchi 1995, Kosar-Hashemi 1993b, Taguchi 1997, Taguchi 1994, Watschinger 2010, Tokuoka 2013, Watschinger 2012, Watschinger 2013, Marquet 2017, de Rond 2017, Watschinger 2015]
- Sprague-Dawley rat; Rattus norvegicus [Watschinger 2009]
- Sprague-Dawley rats; Rattus norvegicus [Werner 2007]
- gerbil; Meriones sp. [Pfleger 1967, Taguchi 1998]
- slug; Limax maximus [Pfleger 1967]
- AGMO (Q6ZNB7); Homo sapiens [Alrayes 2016]

Reaction and mechanism:
- 1-O-alkyl-sn-glycerol + a 5,6,7,8-tetrahydropteridine + O2 = 1-O-(1-hydroxyalkyl)-sn-glycerol + a 4a-hydroxy-5,6,7,8-tetrahydropteridine (The glyceryl ether substrate is first hydroxylated in a pteridine-dependent monooxygenase reaction to yield the unstable semiacetal product. The enzyme accepts a range of chain lengths from n = 11 to n = 20. The tetrahydrobiopterin cofactor is first converted to a 4alpha-hydroxy derivative and leaves the reaction after dehydration as 6,7[8H]-dihydrobiopterin, which is recycled to tetrahydrobiopterin by dihydropteridine reductase with NADH or NADPH. The semiacetal rearranges to the corresponding aldehyde and glycerol. In the presence of oxygen, the aldehyde is readily oxidized to the corresponding acid); Rattus norvegicus [Werner 2007]
- 1-O-alkyl-sn-glycerol + a 5,6,7,8-tetrahydropteridine + O2 = 1-O-(1-hydroxyalkyl)-sn-glycerol + a 4a-hydroxy-5,6,7,8-tetrahydropteridine (mechanism); Rattus norvegicus [Taguchi 1998]

Natural substrates and products:
- catalyses the cleavage of lipid ethers into glycerol and the corresponding aldehyde; Rattus norvegicus [Watschinger 2009]
- 1-alkyl-sn-glycerol + tetrahydrobiopterin + O2 -> 1-hydroxyalkyl-sn-glycerol + dihydrobiopterin + H2O; Rattus norvegicus [Werner 2007]
- 1-alkyl-sn-glycerol + tetrahydrobiopterin + O2 -> 1-hydroxyalkyl-sn-glycerol + dihydrobiopterin + H2O (enzyme plays an essential role in conjugation with the cleavage enzyme in the regulation of cellular levels of -alkyl moieties in glycerolipids); Rattus norvegicus [Armarego 1996]
- 1-alkyl-sn-glycerol + tetrahydrobiopterin + O2 -> 1-O-alkyl-sn-glycerol + dihydrobiopterin + H2O; Homo sapiens, Mus musculus [Marquet 2017, Alrayes 2016, Watschinger 2015]
- 1-O-alkyl-2-lyso-sn-glycero-3-phosphocholine + tetrahydrobiopterin + O2 -> glycerophosphocholine + alkylaldehyde + dihydrobiopterin + H2O (1-O-alkyl-2-lyso-sn-glycero-3-phosphocholine is lyso-platelet activating factor); Mus musculus [Tokuoka 2013]
- 1-O-alkyl-sn-glycerol + tetrahydrobiopterin + O2 -> 1-O-(1-hydroxyalkyl)-sn-glycerol + dihydrobiopterin + H2O; Mus musculus [Tokuoka 2013]
- 1-O-alkyl-sn-glycerol 3-phosphate + tetrahydrobiopterin + O2 -> 1-O-(1-hydroxyalkyl)-sn-glycerol 3-phosphate + 6,7-[8]-dihydrobiopterin + H2O; Caenorhabditis elegans, Danio rerio [Watschinger 2013]
- lyso-alkyl-glycerol phospholipid + tetrahydrobiopterin + O2 -> 1-O-(1-hydroxyalkyl)-sn-glycerol + 6,7-[8]-dihydrobiopterin + H2O; Rattus norvegicus [Watschinger 2013]
- lyso-platelet activating factor + tetrahydrobiopterin + O2 -> ? (good substrate); Rattus norvegicus, Caenorhabditis elegans, Danio rerio [Watschinger 2013]
- prodigiosin + tetrahydrobiopterin + O2 -> cycloprodigiosin + dihydrobiopterin + H2O; Pseudoalteromonas rubra [de Rond 2017]

Substrates and products:
- 1-O-alkyl-sn glycerol-3-phosphate is no substrate; Rattus norvegicus [Watschinger 2013]
- (2R)-3-hexadecyloxypropan-1,2-diol + 2-amino-5,6,7,8-tetrahydropteridin-4-one + O2 -> ?; Rattus norvegicus [Armarego 1996]
- (2R)-3-octadecyloxypropan-1,2-diol + 2-amino-5,6,7,8-tetrahydropteridin-4-one + O2 -> ?; Rattus norvegicus [Armarego 1996]
- (2RS,1'R)-[1-3H1]-hexadecyloxypropane-1,2-diol + RS-6-methyl-5,6,7,8-tetrahydropterin + O2 -> ? (only 6.5% release of the tritium after 20 min, reaction is stereospecific for the pro-HS hydrogen); Rattus norvegicus [Taguchi 1997]
- (2RS,1'S)-[1-3H1]-hexadecyloxypropane-1,2-diol + RS-6-methyl-5,6,7,8-tetrahydropterin + O2 -> ? (release of 37% of the tritium after 20 min, reaction is stereospecific for the pro-HS hydrogen); Rattus norvegicus [Taguchi 1997]
- (2S)-3-hexadecyloxypropan-1,2-diol + 2-amino-5,6,7,8-tetrahydropteridin-4-one + O2 -> ? (the oxygen transfer to 1'C of the aliphatic side-chain is highly stereospecific); Rattus norvegicus [Armarego 1996]
- (2S)-3-octadecyloxypropan-1,2-diol + 2-amino-5,6,7,8-tetrahydropteridin-4-one + O2 -> ?; Rattus norvegicus [Armarego 1996]
- (RS)-batyl alcohol + 6-methyl-5,6,7,8-tetrahydropterin + O2 -> ?; Rattus norvegicus [Kurisu 1994, Taguchi 1998, Kosar-Hashemi 1993a, Kosar-Hashemi 1993b]
- (RS)-batyl alcohol + 6-methyl-5,6,7,8-tetrahydropterin + O2 -> ? (i.e. (RS)-3-octadecyloxypropane-1,2-diol, R(+)- and S(-)-6-methyl-5,6,7,8-tetrahydropterin are about equally effective); Rattus norvegicus [Kosar-Hashemi 1994]
- 1-O-hexadecyl-sn-glycero-3-phosphocholine + 6-methyl-5,6,7,8-tetrahydropterin + O2 -> ?; Rattus norvegicus [Taguchi 1998]
- 1-O-hexadecylglycerol + tetrahydrobiopterin + O2 <=> 1-O-(1-hydroxy-hexadecyl)-sn-glycerol + dihydrobiopterin + H2O; Rattus norvegicus [Ishibashi 1983]
- 1-O-pyrenedecyl-glycerol + tetrahydrobiopterin + O2 -> ?; Rattus norvegicus, Caenorhabditis elegans, Danio rerio [Watschinger 2013]
- 1-O-pyrenedecyl-sn-glycerol + tetrahydrobiopterin + O2 -> 1-hydroxypyrenedecyl-sn-glycerol + dihydrobiopterin + H2O (1-O-pyrenedecyl-sn-glycerol and high-performance liquid chromatographic analysis of reaction mixtures with fluorescence detection, overview; product: further formation of 1-pyrenedecanoic acid); Rattus norvegicus [Werner 2007]
- 1-O-pyrenedecyl-sn-glycerol + tetrahydrobiopterin + O2 -> ? (activity assay); Rattus norvegicus [Watschinger 2009]
- 1-O-pyrenedecyl-sn-glycerol + tetrahydrobiopterin + O2 -> ? + dihydrobiopterin + H2O; Homo sapiens [Watschinger 2012]
- 1-O-pyrenedecyl-sn-glycerol + tetrahydrobiopterin + O2 -> glycerol + pyrenedecanal + 6,7[8H]-dihydrobiopterin + H2O; Homo sapiens [Watschinger 2010]
- 1-O-pyrenenonyl-sn-glycerol + tetrahydrobiopterin + O2 -> ? (activity assay); Rattus norvegicus [Watschinger 2009]
- 2-(1-hexadecyloxy)propan-1,3-diol + RS-6-methyl-5,6,7,8-tetrahydropterin + O2 -> ?; Rattus norvegicus [Kosar-Hashemi 1993b]
- 2-(1-octadecyloxy)ethanol + RS-(cis)-6,7-dimethyl-5,6,7,8-tetrahydropterin + O2 -> ?; Rattus norvegicus [Kosar-Hashemi 1993b]
- 2-(1-octadecyloxy)ethanol + RS-6-methyl-5,6,7,8-tetrahydropterin + O2 -> ?; Rattus norvegicus [Kosar-Hashemi 1993b]
- 2-1'-n-hexadecyloxyethanol + 6-methyl-5,6,7,8-tetrahydropterin + O2 -> ?; Rattus norvegicus [Taguchi 1995]
- 2-1'-n-octadecyloxyethanol + 6-methyl-5,6,7,8-tetrahydropterin + O2 -> ?; Rattus norvegicus [Taguchi 1995]
- 2-hexadecyloxy-ethan-1-ol + 5,6,7,8-tetrahydropterin + O2 -> ?; Rattus norvegicus [Taguchi 1998]
- 2-hexadecyloxy-ethan-1-ol + 6-methyl-5,6,7,8-tetrahydropterin + O2 -> ?; Rattus norvegicus [Taguchi 1998]
- 2-hexadecyloxyethan-1-ol + 5,6,7,8-tetrahydrofolic acid + O2 -> ?; Rattus norvegicus [Taguchi 1998]
- 2-hexadecyloxyethan-1-ol + 6-methyl-5,6,7,8-tetrahydropterin + O2 -> ?; Rattus norvegicus [Taguchi 1998]
- 2-hexadecyloxyethan-1-ol + 6R-tetrahydrobiopterin + O2 -> ?; Rattus norvegicus [Taguchi 1998]
- 2-hexadecyloxypropane-1,3-diol + 6-methyl-5,6,7,8-tetrahydropterin -> ?; Rattus norvegicus [Taguchi 1998]
- 2-hexadecylthioethan-1-ol + 6-methyl-5,6,7,8-tetrahydropterin + O2 -> ?; Rattus norvegicus [Taguchi 1998]
- 2-octadecyloxyethan-1-ol + 6-methyl-5,6,7,8-tetrahydropterin + O2 -> ?; Rattus norvegicus [Taguchi 1998]
- 2-octadecylthioethan-ol + 6-methyl-5,6,7,8-tetrahydropterin + O2 -> ?; Rattus norvegicus [Taguchi 1998]
- 3-(1-octadecylthio)propan-1,2-diol + RS-6-methyl-5,6,7,8-tetrahydropterin + O2 -> ?; Rattus norvegicus [Kosar-Hashemi 1993b]
- 3-1'-hexadecyloxy-2-methoxy-propan-1-ol + 6-methyl-5,6,7,8-tetrahydropterin + O2 -> ?; Rattus norvegicus [Taguchi 1995]
- 3-1'-hexadecyloxy-2-methoxy-propan-2-ol + 6-methyl-5,6,7,8-tetrahydropterin + O2 -> ?; Rattus norvegicus [Taguchi 1995]
- 3-1'-n-hexadecylthiopropane-1,2-diol + 6-methyl-5,6,7,8-tetrahydropterin + O2 -> ?; Rattus norvegicus [Taguchi 1995]
- 3-1'-n-octadecylthiopropane-1,2-diol + 6-methyl-5,6,7,8-tetrahydropterin + O2 -> ?; Rattus norvegicus [Taguchi 1995]
- 3-hexadecyloxy-1-methoxypropan-1-ol + 6-methyl-5,6,7,8-tetrahydropterin -> ?; Rattus norvegicus [Taguchi 1998]
- 3-hexadecyloxy-2-methoxypropan-1-ol + 6-methyl-5,6,7,8-tetrahydropterin + O2 -> ?; Rattus norvegicus [Taguchi 1998]
- 3-O-hexadecyl glycerol + 6-methyl-5,6,7,8-tetrahydropterin + O2 -> ?; Rattus norvegicus [Taguchi 1998]
- alkylglycerol + tetrahydrobiopterin + O2 -> glycerol + fatty aldehyde + 6,7[8H]-dihydrobiopterin + H2O (product: after rapid decay of the resulting unstable primary product (hemiacetal)); Homo sapiens [Watschinger 2010]
- batyl alcohol + 6R-5,6,7,8-tetrahydrobiopterin + O2 -> ? (i.e. RS-3-(1-octadecyloxy)propan-1,2-doiol); Rattus norvegicus [Kosar-Hashemi 1993b]
- batyl alcohol + 6R-tetrahydrobiopterin + O2 -> ?; Rattus norvegicus [Taguchi 1998]
- batyl alcohol + RS-(cis)-6,7-dimethyl-5,6,7,8-tetrahydropterin + O2 -> ? (i.e. RS-3-(1-octadecyloxy)propan-1,2-diol); Rattus norvegicus [Kosar-Hashemi 1993b]
- cis-RS-3-octadec-9'-enyloxypropane-1,2-diol + 6-methyl-5,6,7,8-tetrahydropterin + O2 -> ?; Rattus norvegicus [Taguchi 1998]
- hexadecyl glycerol + 6-methyl-5,6,7,8-tetrahydropterin + O2 -> ?; Rattus norvegicus [Taguchi 1998]
- hexadecylglycerol + tetrahydrobiopterin + O2 -> ?; Rattus norvegicus, Caenorhabditis elegans, Danio rerio [Watschinger 2013]
- hexadecylglycerol + tetrahydrobiopterin + O2 -> hexadecanal + glycerol + dihydrobiopterin + H2O; Rattus norvegicus, Cavia porcellus, Mus musculus, Oryctolagus cuniculus, Canis lupus familiaris, Mesocricetus auratus, Limax maximus, Meriones sp. [Soodsma 1972, Pfleger 1967, Ishibashi 1985, Taguchi 1998]
- hexadecylglycerol + tetrahydrobiopterin + O2 -> hexadecanal + glycerol + dihydrobiopterin + H2O (1-O-hexadecylglycerol); Rattus norvegicus [Ishibashi 1983]
- octadecylglycerol + tetrahydrobiopterin + O2 -> ?; Cavia porcellus, Mus musculus, Rattus norvegicus, Oryctolagus cuniculus, Canis lupus familiaris, Mesocricetus auratus, Limax maximus, Meriones sp. [Pfleger 1967]
- R-3-(1-octadecyloxy)propan-1,2-diol + RS-6-methyl-5,6,7,8-tetrahydropterin + O2 -> ?; Rattus norvegicus [Kosar-Hashemi 1993b]
- R-3-dodecyloxypropan-1,2-diol + 6-methyl-5,6,7,8-tetrahydropterin + O2 -> ?; Rattus norvegicus [Taguchi 1998]
- R-3-eicosanyloxypropan-1,2-diol + 6-methyl-5,6,7,8-tetrahydropterin + O2 -> ?; Rattus norvegicus [Taguchi 1998]
- R-3-heneicosanyloxypropan-1,2-diol + 6-methyl-5,6,7,8-tetrahydropterin + O2 -> ?; Rattus norvegicus [Taguchi 1998]
- R-3-heptadecyloxypropan-1,2-diol + 6-methyl-5,6,7,8-tetrahydropterin + O2 -> ?; Rattus norvegicus [Taguchi 1998]
- R-3-hexadecyloxypropan-1,2-diol + 6-methyl-5,6,7,8-tetrahydropterin + O2 -> ?; Rattus norvegicus [Taguchi 1998]
- R-3-nonadecyloxypropan-1,2-diol + 6-methyl-5,6,7,8-tetrahydropterin + O2 -> ?; Rattus norvegicus [Taguchi 1998]
- R-3-nonadecyloxypropane-1,2-diol + tetrahydrobiopterin + O2 <=> ?; Rattus norvegicus [Taguchi 1998]
- R-3-octadecyloxypropan-1,2-diol + 6-methyl-5,6,7,8-tetrahydropterin + O2 -> ?; Rattus norvegicus [Taguchi 1998]
- R-3-pentadecyloxypropan-1,2-diol + 6-methyl-5,6,7,8-tetrahydropterin + O2 -> ?; Rattus norvegicus [Taguchi 1998, Kosar-Hashemi 1993b]
- R-3-tridecyloxypropan-1,2-diol + 6-methyl-5,6,7,8-tetrahydropterin + O2 -> ?; Rattus norvegicus [Taguchi 1998]
- R-3-undecyloxypropan-1,2-diol + 6-methyl-5,6,7,8-tetrahydropterin + O2 -> ?; Rattus norvegicus [Taguchi 1998]
- RS-3-(1-heptyloxy)propan-1,2-diol + RS-6-methyl-5,6,7,8-tetrahydropterin -> ?; Rattus norvegicus [Kosar-Hashemi 1993b]
- RS-3-(1-hexadecyloxy)-1-methoxypropan-2-ol + RS-6-methyl-5,6,7,8-tetrahydropterin + O2 -> ?; Rattus norvegicus [Kosar-Hashemi 1993b]
- RS-3-(1-hexadecyloxy)-2-hydroxypropane-1-phosphocholine + RS-6-methyl-5,6,7,8-tetrahydropterin + O2 -> ?; Rattus norvegicus [Kosar-Hashemi 1993b, Taguchi 1994]
- RS-3-(1-hexadecyloxy)propan-1,2-diol + RS-6-methyl-5,6,7,8-tetrahydropterin + O2 -> ?; Rattus norvegicus [Kosar-Hashemi 1993b]
- RS-3-(1-hexadecyloxy)propan-1-ol + RS-6-methyl-5,6,7,8-tetrahydropterin + O2 -> ?; Rattus norvegicus [Kosar-Hashemi 1993b]
- RS-3-(1-oleyloxy)propan-1,2-diol + RS-6-methyl-5,6,7,8-tetrahydropterin + O2 -> ?; Rattus norvegicus [Kosar-Hashemi 1993b]
- RS-3-docosanyloxypropan-1,2-diol + 6-methyl-5,6,7,8-tetrahydropterin + O2 -> ?; Rattus norvegicus [Taguchi 1998]
- RS-3-dodecyloxypropan-1,2-diol + 6-methyl-5,6,7,8-tetrahydropterin + O2 -> ?; Rattus norvegicus [Taguchi 1998]
- RS-3-heptyloxypropan-1,2-diol + 6-methyl-5,6,7,8-tetrahydropterin + O2 -> ?; Rattus norvegicus [Taguchi 1998]
- RS-3-hexyloxypropan-1,2-diol + 6-methyl-5,6,7,8-tetrahydropterin + O2 -> ?; Rattus norvegicus [Taguchi 1998]
- RS-3-nonyloxypropan-1,2-diol + 6-methyl-5,6,7,8-tetrahydropterin + O2 -> ?; Rattus norvegicus [Taguchi 1998]
- RS-3-octyloxypropan-1,2-diol + 6-methyl-5,6,7,8-tetrahydropterin + O2 -> ?; Rattus norvegicus [Taguchi 1998]
- RS-3-pentyloxypropan-1,2-diol + 6-methyl-5,6,7,8-tetrahydropterin + O2 -> ?; Rattus norvegicus [Taguchi 1998]
- RS-3-propyloxypropan-1,2-diol + 6-methyl-5,6,7,8-tetrahydropterin + O2 -> ?; Rattus norvegicus [Taguchi 1998]
- RS-3-tetradecyloxypropan-1,2-diol + 6-methyl-5,6,7,8-tetrahydropterin + O2 -> ?; Rattus norvegicus [Taguchi 1998]
- RS-cyclohexylmethoxypropan-1,2-diol + 6-methyl-5,6,7,8-tetrahydropterin + O2 -> ?; Rattus norvegicus [Taguchi 1998]
- RS-hexadecylthiopropane-1,2-diol + 6-methyl-5,6,7,8-tetrahydropterin + O2 -> ?; Rattus norvegicus [Taguchi 1998]
- RS-octadecylthiopropane-1,2-diol + 6-methyl-5,6,7,8-tetrahydropterin + O2 -> ?; Rattus norvegicus [Taguchi 1998]
- S-3-(1-hexadecyloxy)-2-hydroxypropane-1-phosphocholine + RS-6-methyl-5,6,7,8-tetrahydropterin + O2 -> ?; Rattus norvegicus [Kosar-Hashemi 1993b]
- S-3-(1-octadecyloxy)propan-1,2-diol + RS-6-methyl-5,6,7,8-tetrahydropterin + O2 -> ?; Rattus norvegicus [Kosar-Hashemi 1993b]
- S-3-hexadecyloxypropane-1,2-diol + tetrahydrobiopterin + O2 <=> ?; Rattus norvegicus [Taguchi 1998]
- S-3-octadecyloxypropan-1,2-diol + 6-methyl-5,6,7,8-tetrahydropterin + O2 -> ?; Rattus norvegicus [Taguchi 1998]

Cofactors:
- (6R)-5,6,7,8-tetrahydrobiopterin; Rattus norvegicus [Kosar-Hashemi 1993b]
- (6R)-tetrahydrobiopterin; Rattus norvegicus [Taguchi 1998]
- (6R)-tetrahydrobiopterin (strictly dependent on, stereospecific, overview); Rattus norvegicus [Werner 2007]
- (6RS)-6,7-dimethyltetrahydropterin (94.2% of the activity with 6R-tetrahydrobiopterin); Rattus norvegicus [Werner 2007]
- (6RS)-6-hydroxymethyltetrahydropterin (16% of the activity with 6R-tetrahydrobiopterin); Rattus norvegicus [Werner 2007]
- (6RS)-6-methyltetrahydropterin (60.9% of the activity with 6R-tetrahydrobiopterin); Rattus norvegicus [Werner 2007]
- (6RS)-tetrahydrodictyopterin (44.7% of the activity with 6R-tetrahydrobiopterin); Rattus norvegicus [Werner 2007]
- (6RS)-tetrahydroneopterin (124% of the activity with 6R-tetrahydrobiopterin); Rattus norvegicus [Werner 2007]
- (6S)-tetrahydrobiopterin (3.5% of the activity with 6R-tetrahydrobiopterin); Rattus norvegicus [Werner 2007]
- (RS)-6,7-dimethyl-5,6,7,8-tetrahydropterin; Rattus norvegicus [Taguchi 1998, Kosar-Hashemi 1993b]
- (RS)-6-methyl-5,6,7,8-tetrahydropterin; Rattus norvegicus [Taguchi 1998, Kosar-Hashemi 1993a, Kosar-Hashemi 1993b, Taguchi 1997, Taguchi 1994]
- (RS)-6-methyl-5,6,7,8-tetrahydropterin (R(+)- and S(-)-6-methyl-5,6,7,8-tetrahydropterin are about equally effective); Rattus norvegicus [Kosar-Hashemi 1994]
- 2-amino-5,6,7,8-tetrahydropteridin-4-one; Rattus norvegicus [Armarego 1996]
- 5,6,7,8-tetrahydrofolic acid; Rattus norvegicus [Taguchi 1998]
- 5,6,7,8-Tetrahydropterin; Rattus norvegicus [Taguchi 1998]
- NAD+ (stimulates); Rattus norvegicus [Soodsma 1972]
- NADH (stimulates); Rattus norvegicus [Soodsma 1972]
- tetrahydrobiopterin; Rattus norvegicus [Taguchi 1998, Watschinger 2009]
- tetrahydrobiopterin (dependent on); Mus musculus, Homo sapiens, Rattus norvegicus, Caenorhabditis elegans, Danio rerio [Tokuoka 2013, Watschinger 2012, Watschinger 2013]
- tetrahydrobiopterin (optimal concentration: 1 mM); Rattus norvegicus [Ishibashi 1983]

Metals and ions:
- not influenced by copper or vanadium; Pseudoalteromonas rubra [de Rond 2017]
- Iron (contains iron); Pseudoalteromonas rubra [de Rond 2017]
- Iron (the enzyme uses a di-iron centre for catalysis); Rattus norvegicus, Caenorhabditis elegans, Danio rerio [Watschinger 2013]

Activators (+):
- (NH4)2SO4 (activates, optimal concentration is 1.25 mM); Rattus norvegicus [Soodsma 1972]
- GSH (10 mM, increase reaction 5fold); Rattus norvegicus [Soodsma 1972]
- GSH (required for expression of full activity, maximal stimulation at 1 mM); Rattus norvegicus [Ishibashi 1983]
- NH4Cl (activates); Rattus norvegicus [Soodsma 1972]
- Phospholipids (required for expression of full activity); Rattus norvegicus [Ishibashi 1983]
- Triton X-100 (stimulates); Rattus norvegicus [Ishibashi 1983]

Inhibitors (-):
- (NH4)2Mo7O24; Rattus norvegicus [Soodsma 1972, Taguchi 1998]
- 1,10-phenanthroline; Rattus norvegicus, Homo sapiens [Taguchi 1998, Watschinger 2009, Watschinger 2010]
- 1,10-phenanthroline (1.0 mM, 68% inhibition, reaction with RS-batyl alcohol and 6-methyl-5,6,7,8-tetrahydropterin); Rattus norvegicus [Kosar-Hashemi 1993b]
- 2-(1-octadecylthio)ethanol (reaction with RS-batyl alcohol and 6-methyl-5,6,7,8-tetrahydropterin); Rattus norvegicus [Kosar-Hashemi 1993b]
- 3-(1-octadecylthio)propan-1,2-diol (0.5 mM, 64% inhibition, reaction with RS-batyl alcohol and 6-methyl-5,6,7,8-tetrahydropterin); Rattus norvegicus [Kosar-Hashemi 1993b]
- 8-hydroxyquinoline; Rattus norvegicus [Taguchi 1998]
- 8-hydroxyquinoline (1.0 mM, 15% inhibition, reaction with RS-batyl alcohol and 6-methyl-5,6,7,8-tetrahydropterin; reaction with RS-batyl alcohol and 6-methyl-5,6,7,8-tetrahydropterin); Rattus norvegicus [Kosar-Hashemi 1993b]
- 8-Hydroxyquinoline-5-sulfonic acid (1.0 mM, 13% inhibition, reaction with RS-batyl alcohol and 6-methyl-5,6,7,8-tetrahydropterin); Rattus norvegicus [Kosar-Hashemi 1993b]
- CaCl2; Rattus norvegicus [Soodsma 1972]
- CHAPS (0.2% or 0.5%, activity is reduced by ca. 15% after 30 min); Rattus norvegicus [Kosar-Hashemi 1993b]
- Co2+; Rattus norvegicus [Watschinger 2009]
- CsCl; Rattus norvegicus [Soodsma 1972, Taguchi 1998]
- Cu2+; Rattus norvegicus [Watschinger 2009]
- Digitonin; Rattus norvegicus [Taguchi 1998]
- EDTA; Pseudoalteromonas rubra [de Rond 2017]
- EDTA (5 mM, 16% inhibition, reaction with RS-batyl alcohol and 6-methyl-5,6,7,8-tetrahydropterin); Rattus norvegicus [Kosar-Hashemi 1993b]
- EDTA (5.0 mM, 16% inhibition); Rattus norvegicus [Taguchi 1998]
- H2O2 (catalase protects from inactivation); Rattus norvegicus [Rock 1976]
- hexadecan-1,2-diol (reaction with RS-batyl alcohol and 6-methyl-5,6,7,8-tetrahydropterin); Rattus norvegicus [Kosar-Hashemi 1993b]
- hexadecyl phosphocholine; Rattus norvegicus [Kurisu 1994]
- hexadecyl-L-alpha-lyso-phosphatidylcholine (competitive); Rattus norvegicus [Taguchi 1998]
- hexadecylphosphocholine; Rattus norvegicus [Taguchi 1998]
- KCl; Rattus norvegicus [Soodsma 1972, Taguchi 1998]
- KCN; Rattus norvegicus [Ishibashi 1983, Taguchi 1998]
- Mega-10; Rattus norvegicus [Taguchi 1994]
- Mega-10 (above 5.7 mM; noncompetitive); Rattus norvegicus [Taguchi 1998]
- Mega-10 (noncompetitive); Rattus norvegicus [Kosar-Hashemi 1993a]
- MgSO4; Rattus norvegicus [Soodsma 1972]
- Mn2+; Rattus norvegicus [Watschinger 2009]
- MnCl2; Rattus norvegicus [Soodsma 1972]
- myristoyl L-alpha-lyso-phosphatidylcholine; Rattus norvegicus [Kurisu 1994]
- N5-methyltetrahydrobiopterin; Rattus norvegicus [Watschinger 2009]
- Na2SO4; Rattus norvegicus [Taguchi 1998]
- NaCl; Rattus norvegicus [Soodsma 1972, Taguchi 1998]
- NaN3; Rattus norvegicus [Taguchi 1998]
- NEM (8.0 mM); Rattus norvegicus [Ishibashi 1983, Taguchi 1998]
- NEM (8.0 mM; 91% inhibition, reaction with RS-batyl alcohol and 6-methyl-5,6,7,8-tetrahydropterin); Rattus norvegicus [Kosar-Hashemi 1993b]
- Ni2+; Rattus norvegicus [Watschinger 2009]
- octadecan-1-ol (0.1 mM, 15% inhibition, reaction with RS-batyl alcohol and 6-methyl-5,6,7,8-tetrahydropterin); Rattus norvegicus [Kosar-Hashemi 1993b]
- octadecan-1-ol (competitive); Rattus norvegicus [Taguchi 1998]
- octadecan-1-ol (noncompetitive inhibition of the reaction with RS-3-(1-hexadecyloxy)-2-hydroxypropane-1-phosphocholine and RS-6-methyl-5,6,7,8-tetrahydropterin); Rattus norvegicus [Taguchi 1994]
- octadecanol (competitive); Rattus norvegicus [Kosar-Hashemi 1993a]
- palmitoyl L-alpha-lyso-phosphatidylcholine; Rattus norvegicus [Kurisu 1994]
- PCMB; Rattus norvegicus [Ishibashi 1983, Taguchi 1998]
- Phenanthroline (competitive inhibitor); Homo sapiens [Watschinger 2012]
- tetradecanoyl-L-alpha-lyso-phosphatidylcholine (competitive); Rattus norvegicus [Taguchi 1998]
- tetradecyl phosphocholine; Rattus norvegicus [Kurisu 1994]
- tetradecylphosphocholine (competitive); Rattus norvegicus [Taguchi 1998]
- Triton X-100 (6% loss of activity at 0.1% detergent and 59% loss of activity at 0.3% detergent); Rattus norvegicus [Kosar-Hashemi 1993b]
- Zn2+; Rattus norvegicus [Watschinger 2009]
- ZnCl2; Rattus norvegicus [Soodsma 1972, Taguchi 1998]

Ki:
- 0.185 mM for Mega-10 (with respect to RS-6-methyl-5,6,7,8-tetrahydropterin); Rattus norvegicus [Taguchi 1994]
- 0.316 mM for palmitoyl L-alpha-lyso-phosphatidylcholine; Rattus norvegicus [Kurisu 1994]
- 0.32 mM for hexadecyl-L-alpha-lyso-phosphatidylcholine; Rattus norvegicus [Soodsma 1972]
- 0.32 mM for tetradecyl phosphocholine; Rattus norvegicus [Kurisu 1994, Taguchi 1998]
- 0.326 mM for myristoyl L-alpha-lyso-phosphatidylcholine; Rattus norvegicus [Kurisu 1994]
- 0.33 mM for tetradecanoyl-L-alpha-lyso-phosphatidylcholine; Rattus norvegicus [Taguchi 1998]
- 0.365 mM for hexadecyl phosphocholine; Rattus norvegicus [Kurisu 1994]
- 0.37 mM for hexadecylphosphocholine; Rattus norvegicus [Taguchi 1998]
- 0.765 mM for octadecan-1-ol; Rattus norvegicus [Kosar-Hashemi 1993a, Taguchi 1994]
- 0.77 mM for octadecan-1-ol; Rattus norvegicus [Taguchi 1998]
- 1.74 mM for Mega-10; Rattus norvegicus [Taguchi 1998, Kosar-Hashemi 1993a]
- 1.74 mM for Mega-10 (with respect to RS-3-(1-hexadecyloxy)-2-hydroxypropane-1-phosphocholine); Rattus norvegicus [Taguchi 1994]

IC50:
- 0.00069 mM for Phenanthroline (wild type enzyme, at pH 8.5 and 37°C); Homo sapiens [Watschinger 2012]
- 0.00139 mM for 1,10-phenanthroline (pH not specified in the publication, temperature not specified in the publication); Homo sapiens [Watschinger 2010]
- 0.00341 mM for Phenanthroline (mutant enzyme E137A, at pH 8.5 and 37°C); Homo sapiens [Watschinger 2012]

KM:
- Km-values for batyl alcohol in presence of inhibitors; Rattus norvegicus [Kurisu 1994]
- influence of detergents in Km-value for batyl alcohol; Rattus norvegicus [Taguchi 1998]
- 0.00183 mM for tetrahydrobiopterin (mutant enzyme E137A, at pH 8.5 and 37°C); Homo sapiens [Watschinger 2012]
- 0.00258 mM for tetrahydrobiopterin (measured in CHO cells after transfection, pH not specified in the publication, 37°C); Homo sapiens [Watschinger 2010]
- 0.0026 mM for (6R)-tetrahydrobiopterin (pH 8.5, 37°C); Rattus norvegicus [Werner 2007]
- 0.0089 mM for 1-O-pyrenedecyl-sn-glycerol (pH 8.5, 37°C); Rattus norvegicus [Werner 2007]
- 0.011 mM for 1-O-pyrenedecyl-sn-glycerol (measured in CHO cells after transfection, pH not specified in the publication, 37°C); Homo sapiens [Watschinger 2010]
- 0.011 mM for RS-2-(1-hexadecyloxy)propan-1,2-diol (with 6-methyl-5,6,7,8-tetrahydropterin as cofactor); Rattus norvegicus [Kosar-Hashemi 1993b]
- 0.012 mM for RS-3-hexadecyloxypropane-1,2-diol (with 6-methyl-5,6,7,8-tetrahydropterin as cofactor); Rattus norvegicus [Taguchi 1998]
- 0.0183 mM for 2-hexadecyloxypropane-1,3-diol (with 6-methyl-5,6,7,8-tetrahydropterin as cofactor); Rattus norvegicus [Taguchi 1998, Kosar-Hashemi 1993b]
- 0.0204 mM for S-3-octadecyloxypropane-1,2-diol (with 6-methyl-5,6,7,8-tetrahydropterin as cofactor); Rattus norvegicus [Taguchi 1998, Kosar-Hashemi 1993b]
- 0.0246 mM for 6R-5,6,7,8-tetrahydrobiopterin (reaction with batyl alcohol); Rattus norvegicus [Kosar-Hashemi 1993b]
- 0.0247 mM for RS-3-octadecyloxypropane-1,2-diol (with 6-methyl-5,6,7,8-tetrahydropterin as cofactor); Rattus norvegicus [Taguchi 1998, Kosar-Hashemi 1993b]
- 0.025 mM for RS-batyl alcohol (with 6-methyl-5,6,7,8-tetrahydropterin as cofactor); Rattus norvegicus [Kosar-Hashemi 1993a]
- 0.0265 mM for RS-3-(1-hexadecyloxy)1-methoxypropan-2-ol (with 6-methyl-5,6,7,8-tetrahydropterin as cofactor); Rattus norvegicus [Kosar-Hashemi 1993b]
- 0.0313 mM for 2-octadecyloxyethan-1-ol (with 6-methyl-5,6,7,8-tetrahydropterin as cofactor); Rattus norvegicus [Taguchi 1998, Kosar-Hashemi 1993b]
- 0.0329 mM for R-3-hexadecyloxypropane-1,2-diol (with 6-methyl-5,6,7,8-tetrahydropterin as cofactor); Rattus norvegicus [Taguchi 1998]
- 0.0335 mM for tetrahydrobiopterin (wild type enzyme, at pH 8.5 and 37°C); Homo sapiens [Watschinger 2012]
- 0.0375 mM for S-3-hexadecyloxypropane-1,2-diol (with 6-methyl-5,6,7,8-tetrahydropterin as cofactor); Rattus norvegicus [Taguchi 1998]
- 0.0397 mM for cis-RS-3-octadec-9'-enyloxypropane-1,2-diol (with 6-methyl-5,6,7,8-tetrahydropterin as cofactor); Rattus norvegicus [Taguchi 1998]
- 0.0397 mM for R-3-pentadecyloxypropane-1,2-diol (with 6-methyl-5,6,7,8-tetrahydropterin as cofactor); Rattus norvegicus [Taguchi 1998, Kosar-Hashemi 1993b]
- 0.0415 mM for R-3-octadecyloxypropane-1,2-diol (with 6-methyl-5,6,7,8-tetrahydropterin as cofactor); Rattus norvegicus [Taguchi 1998, Kosar-Hashemi 1993b]
- 0.0427 mM for R-3-tridecyloxypropane-1,2-diol (with 6-methyl-5,6,7,8-tetrahydropterin as cofactor); Rattus norvegicus [Taguchi 1998]
- 0.0474 mM for R-3-dodecyloxypropane-1,2-diol (with 6-methyl-5,6,7,8-tetrahydropterin as cofactor); Rattus norvegicus [Taguchi 1998]
- 0.0718 mM for R-3-heptadecyloxypropane-1,2-diol (with 6-methyl-5,6,7,8-tetrahydropterin as cofactor); Rattus norvegicus [Taguchi 1998]
- 0.072 mM for RS-3-octadecyloxypropane-1,2-diol (with 6,7-dimethyl-5,6,7,8-tetrahydropterin as cofactor); Rattus norvegicus [Taguchi 1998]
- 0.1 mM for RS-3-(1-hexadecyloxy)propan-1-ol (with 6-methyl-5,6,7,8-tetrahydropterin as cofactor); Rattus norvegicus [Kosar-Hashemi 1993b]
- 0.121 mM for RS-hexadecylthiopropane-1,2-diol (with 6-methyl-5,6,7,8-tetrahydropterin as cofactor); Rattus norvegicus [Taguchi 1998]
- 0.137 mM for S-3-(1-hexadecyloxy)-2-hydroxypropane-1-phosphocholine (with 6-methyl-5,6,7,8-tetrahydropterin as cofactor); Rattus norvegicus [Kosar-Hashemi 1993b]
- 0.138 mM for 6-Methyl-5,6,7,8-tetrahydropterin (reaction with RS-batyl alcohol); Rattus norvegicus [Kosar-Hashemi 1993a]
- 0.173 mM for RS-3-(1-hexadecyloxy)-2-hydroxypropane-1-phosphocholine (with 6-methyl-5,6,7,8-tetrahydropterin as cofactor); Rattus norvegicus [Kosar-Hashemi 1993b]
- 0.228 mM for 2-hexadecylthioethan-1-ol (with 6-methyl-5,6,7,8-tetrahydropterin as cofactor); Rattus norvegicus [Taguchi 1998]
- 0.265 mM for 3-hexadecyloxy-1-methoxypropan-1-ol (with 6-methyl-5,6,7,8-tetrahydropterin as cofactor); Rattus norvegicus [Taguchi 1998]
- 0.428 mM for RS-octadecylthiopropane-1,2-diol (with 6-methyl-5,6,7,8-tetrahydropterin as cofactor); Rattus norvegicus [Taguchi 1998]
- 0.521 mM for 2-octadecylthioethan-1-ol (with 6-methyl-5,6,7,8-tetrahydropterin as cofactor); Rattus norvegicus [Taguchi 1998]
- 0.66 mM for 1-O-Hexadecylglycerol; Rattus norvegicus [Ishibashi 1983]
- 0.66 mM for RS-3-hexadecyloxypropane-1,2-diol (with 6,7-dimethyl-5,6,7,8-tetrahydropterin as cofactor); Rattus norvegicus [Taguchi 1998]
- 0.937 mM for R-3-nonadecyloxypropane-1,2-diol (with 6-methyl-5,6,7,8-tetrahydropterin as cofactor); Rattus norvegicus [Taguchi 1998]
- 51.3 mM for RS-3-heptyloxypropane-1,2-diol (with 6-methyl-5,6,7,8-tetrahydropterin as cofactor); Rattus norvegicus [Taguchi 1998, Kosar-Hashemi 1993b]

References:
[Soodsma 1972] Soodsma, J.F.; Piantadosi, C.; Snyder, F. Partial characterization of the alkylglycerol cleavage enzyme system of rat liver (1972), J. Biol. Chem., 247, 3923-3929.
[Ishibashi 1983] Ishibashi, T.; Imai, Y. Solubilization and partial characterization of alkylglycerol monooxygenase from rat liver microsomes (1983), Eur. J. Biochem., 132, 23-27.
[Pfleger 1967] Pfleger, R.C.; Piantadosi, C.; Snyder, F. The biocleavage of isomeric glyceryl ethers by soluble liver enzymes in a variety of species (1967), Biochim. Biophys. Acta, 144, 633-648.
[Snyder 1973] Snyder, F.; Malone, B.; Piantadosi, C. Tetrahydropteridine-dependent cleavage enzyme for O-alkyl lipids: substrate specificity (1973), Biochim. Biophys. Acta, 316, 259-265.
[Ishibashi 1985] Ishibashi, T.; Imai, Y. Affinity purification of alkylglycerol monooxygenase from rat liver microsomes by chimyl alcohol-Sepharose 4B column chromatography (1985), J. Lipid Res., 26, 393-395.
[Rock 1976] Rock, C.O.; Baker, R.C.; Fitzgerald, V.; Snyder, F. Stimulation of the microsomal alkylglycerol monooxygenase by catalase (1976), Biochim. Biophys. Acta, 450, 469-473.
[Armarego 1996] Armarego, W.L.F. Glyceryl-ether monooxygenase [EC 1.14.16.5] a mixed function oxidase requiring oxygen and a tetrahydropterin cofactor (1996), Pteridines, 7, 90.
[Kosar-Hashemi 1994] Kosar-Hashemi, B.; Taguchi, H.; Armarego, W.L.F. Glyceryl-ether monooxygenase [EC 1.14.16.5]. Part V: Some aspects of the stoichiometry (1994), Pteridines, 5, 1-7.
[Kurisu 1994] Kurisu, T.; Taguchi, H.; Paal, B.; Yang, N.; Armarego, W.L.F. Glyceryl-ether monooxygenase [EC 1.14.16.5] Part VII. Effects of alkyl phosphocholines and acyl L-alpha-lyso-phosphatidylcholines detergents on enzyme activity (1994), Pteridines, 5, 95-101.
[Taguchi 1998] Taguchi, H.; Armarego, W.L.F. Glyceryl-ether monooxygenase [EC 1.14.16.5]. A microsomal enzyme of ether lipid metabolism (1998), Med. Res. Rev., 18, 43-89.
[Kosar-Hashemi 1993a] Kosar-Hashemi, B.; Taguchi, H.; Armarego, W.L.F. Glyceryl ether monooxygenase [EC 1.14.16.5]: stoichiometry and inhibition (1993), Adv. Exp. Med. Biol., 338, 93-96.
[Taguchi 1995] Taguchi, H.; Paal, B.; Armarego, W.L.F. Glyceryl-ether monooxygenase [EC 1.14.16.5]. Part VIII. Probing the nature of the active site (1995), Pteridines, 6, 45-57.
[Kosar-Hashemi 1993b] Kosar-Hashemi, B.; Armarego, W.L.F. A convenient spectrophotometric method for measuring the kinetic parameters of glyceryl-ether monooxygenase (EC 1.14.16.5) (1993), Biol. Chem. Hoppe-Seyler, 374, 9-25.
[Taguchi 1997] Taguchi, H.; Paal, B.; Armarego, W.L.F. Glyceryl-ether monooxygenase [EC 1.14.16.5]. Part IX. Stereospecificity of the oxygenase reaction (1997), J. Chem. Soc. Perkin Trans. I, 1997, 303-307.
[Taguchi 1994] Taguchi, H.; Kosar-Hashemi, B.; Paal, B.; Yang, N.; Armarego, W.L.F. Glyceryl-ether monooxygenase (EC 1.14.16.5), part VI.: nature of the glyceryl-ether lipid substrates in aqueous buffer (1994), Biol. Chem. Hoppe-Seyler, 375, 329-334.
[Werner 2007] Werner, E.R.; Hermetter, A.; Prast, H.; Golderer, G.; Werner-Felmayer, G. Widespread occurrence of glyceryl ether monooxygenase activity in rat tissues detected by a novel assay (2007), J. Lipid Res., 48, 1422-1427.
[Watschinger 2009] Watschinger, K.; Keller, M.A.; Hermetter, A.; Golderer, G.; Werner-Felmayer, G.; Werner, E.R. Glyceryl ether monooxygenase resembles aromatic amino acid hydroxylases in metal ion and tetrahydrobiopterin dependence (2009), Biol. Chem., 390, 3-10.
[Watschinger 2010] Watschinger, K.; Keller, M.A.; Golderer, G.; Hermann, M.; Maglione, M.; Sarg, B.; Lindner, H.H.; Hermetter, A.; Werner-Felmayer, G.; Konrat, R.; Hulo, N.; Werner, E.R. Identification of the gene encoding alkylglycerol monooxygenase defines a third class of tetrahydrobiopterin-dependent enzymes (2010), Proc. Natl. Acad. Sci. USA, 107, 13672-13677.
[Tokuoka 2013] Tokuoka, S.M.; Kita, Y.; Shindou, H.; Shimizu, T. Alkylglycerol monooxygenase as a potential modulator for PAF synthesis in macrophages (2013), Biochem. Biophys. Res. Commun., 436, 306-312.
[Watschinger 2012] Watschinger, K.; Fuchs, J.E.; Yarov-Yarovoy, V.; Keller, M.A.; Golderer, G.; Hermetter, A.; Werner-Felmayer, G.; Hulo, N.; Werner, E.R. Catalytic residues and a predicted structure of tetrahydrobiopterin-dependent alkylglycerol mono-oxygenase (2012), Biochem. J., 443, 279-286.
[Watschinger 2013] Watschinger, K.; Werner, E.R. Alkylglycerol monooxygenase (2013), IUBMB Life, 65, 366-372.
[Marquet 2017] Marquet, S.; Bucheton, B.; Reymond, C.; Argiro, L.; El-Safi, S.H.; Kheir, M.M.; Desvignes, J.P.; Beroud, C.; Mergani, A.; Hammad, A.; Dessein, A.J. Exome sequencing identifies two variants of the alkylglycerol monooxygenase gene as a cause of relapses in visceral leishmaniasis in children, in Sudan (2017), J. Infect. Dis., 216, 22-28 .
[Alrayes 2016] Alrayes, N.; Mohamoud, H.S.; Ahmed, S.; Almramhi, M.M.; Shuaib, T.M.; Wang, J.; Al-Aama, J.Y.; Everett, K.; Nasir, J.; Jelani, M. The alkylglycerol monooxygenase (AGMO) gene previously involved in autism also causes a novel syndromic form of primary microcephaly in a consanguineous Saudi family (2016), J. Neurol. Sci., 363, 240-244 .
[de Rond 2017] de Rond, T.; Stow, P.; Eigl, I.; Johnson, R.E.; Chan, L.J.G.; Goyal, G.; Baidoo, E.E.K.; Hillson, N.J.; Petzold, C.J.; Sarpong, R.; Keasling, J.D. Oxidative cyclization of prodigiosin by an alkylglycerol monooxygenase-like enzyme (2017), Nat. Chem. Biol., 13, 1155-1157 .
[Watschinger 2015] Watschinger, K.; Keller, M.A.; McNeill, E.; Alam, M.T.; Lai, S.; Sailer, S.; Rauch, V.; Patel, J.; Hermetter, A.; Golderer, G.; Geley, S.; Werner-Felmayer, G.; Plumb, R.S.; Astarita, G.; Ralser, M.; Channon, K.M.; Werner, E.R. Tetrahydrobiopterin and alkylglycerol monooxygenase substantially alter the murine macrophage lipidome (2015), Proc. Natl. Acad. Sci. USA, 112, 2431-2436 .